Organism: Homo sapiens

Steps (the source gives no order; links and order are inferred where one step's product is used by another):

Step 1.
Reaction: BAK (BAK1) → BAK (BAK1) {active}
Catalysed by: BID
Leads to: step 2

Step 2. Complex assembly
Reaction: BCL-2 (BCL2) + BCL-XL (BCL2L1) + BAK (BAK1) {active} → BCL-XL/BCL-2/BAK
Where:
  BCL-XL/BCL-2/BAK = complex of BCL-2 (BCL2), BAK (BAK1), BCL-XL (BCL2L1)
Leads to: step 4, step 3, step 12

Step 3. Transport
Reaction: DIABLO → DIABLO [cytoplasm]
Catalysed by: BCL-XL/BCL-2/BAK
Leads to: step 8

Step 4. Transport
Reaction: cytochrome C (CYCS) → cytochrome C (CYCS) [cytoplasm]
Catalysed by: BCL-XL/BCL-2/BAK

Step 5.
Reaction: BAX → BAX {active}
Catalysed by: BID
Leads to: step 6

Step 6. Complex assembly
Reaction: BCL-2 (BCL2) + BCL-XL (BCL2L1) + BAX {active} → BAX/BCL-2/BCL-XL
Where:
  BAX/BCL-2/BCL-XL = complex of BCL-2 (BCL2), BCL-XL (BCL2L1), BAX
Leads to: step 7, step 11, step 9

Step 7. Transport
Reaction: DIABLO → DIABLO [cytoplasm]
Catalysed by: BAX/BCL-2/BCL-XL
Leads to: step 8

Step 8.
Reaction: IAP → IAP {inactive}
Catalysed by: DIABLO [cytoplasm]
Where:
  IAP = any of cIAP1 (BIRC2), baculoviral IAP repeat-containing 4, cIAP (BIRC3)
  IAP {inactive} = any of cIAP1 (BIRC2), baculoviral IAP repeat-containing 4, cIAP (BIRC3)

Step 9. Transport
Reaction: cytochrome C (CYCS) → cytochrome C (CYCS) [cytoplasm]
Catalysed by: BAX/BCL-2/BCL-XL

Step 10.
Reaction: BIK + BCL-XL/BCL-2/APAF-1 → BCL-XL/BCL-2/BIK + Apaf-1 (APAF1)
Where:
  BCL-XL/BCL-2/APAF-1 = complex of BCL-2 (BCL2), Apaf-1 (APAF1), BCL-XL (BCL2L1)
  BCL-XL/BCL-2/BIK = complex of BCL-2 (BCL2), BIK, BCL-XL (BCL2L1)
Leads to: step 11, step 12

Step 11. Transport
Reaction: Apaf-1 (APAF1) → Apaf-1 (APAF1) [cytoplasm]
Catalysed by: BAX/BCL-2/BCL-XL
Leads to: step 13

Step 12. Transport
Reaction: Apaf-1 (APAF1) → Apaf-1 (APAF1) [cytoplasm]
Catalysed by: BCL-XL/BCL-2/BAK
Leads to: step 13

Step 13. Complex assembly
Reaction: Caspase 9 (CASP9) + Apaf-1 (APAF1) [cytoplasm] → Apaf-1/Caspase 9
Where:
  Apaf-1/Caspase 9 = complex of Caspase 9 (CASP9), Apaf-1 (APAF1)

Step 14. Transport
Reaction: AIF (AIFM1) → AIF (AIFM1) [cytoplasm]
Leads to: apoptosis

Genes (13): AIFM1, APAF1, BAK1, BAX, BCL2, BCL2L1, BID, BIK, BIRC2, BIRC3, CASP9, CYCS, DIABLO

Name of the pathway: role of mitochondria in apoptotic signaling
BioCarta (as imported by the Pathway Interaction Database) mitochondriapathway

Outcomes:
- apoptosis: activators (+): AIF (AIFM1)
- apoptosis: activators (+): Porin/VDAC